Curated chemical-gene interactions, Comparative Toxicogenomics Database (part 2 of 2)
Organism: Homo sapiens

- [Hydrogen Peroxide co-treated with the compound] results in decreased expression of MGST2 protein (PMID 18951874)
- [Hydrogen Peroxide co-treated with the compound] results in decreased expression of MMAB protein (PMID 18951874)
- [Hydrogen Peroxide co-treated with the compound] results in decreased expression of MPHOSPH6 protein (PMID 18951874)
- [Hydrogen Peroxide co-treated with the compound] results in decreased expression of MTG2 protein (PMID 18951874)
- [Hydrogen Peroxide co-treated with the compound] results in decreased expression of MTIF3 protein (PMID 18951874)
- [Hydrogen Peroxide co-treated with the compound] results in decreased expression of MTO1 protein (PMID 18951874)
- [the compound co-treated with Chlorambucil] results in increased expression of MYC protein (PMID 8822937)
- [Hydrogen Peroxide co-treated with the compound] results in decreased expression of MYO19 protein (PMID 18951874)
- [Hydrogen Peroxide co-treated with the compound] results in increased expression of N4BP2L2 protein (PMID 18951874)
- [Hydrogen Peroxide co-treated with the compound] results in increased expression of NAPEPLD protein (PMID 18951874)
- [Hydrogen Peroxide co-treated with the compound] results in decreased expression of NBEAL1 protein (PMID 18951874)
- [Hydrogen Peroxide co-treated with the compound] results in increased expression of NCK2 protein (PMID 18951874)
- [Hydrogen Peroxide co-treated with the compound] results in decreased expression of NDUFB2 protein (PMID 18951874)
- the compound inhibits the reaction [TNF protein affects the localization of NFKB1 protein] (PMID 10344522)
- [Hydrogen Peroxide co-treated with the compound] results in increased expression of NLK protein (PMID 18951874)
- [Hydrogen Peroxide co-treated with the compound] results in increased expression of NNT protein (PMID 18951874)
- [Hydrogen Peroxide co-treated with the compound] results in decreased expression of NOLA3 protein (PMID 18951874)
- [Hydrogen Peroxide co-treated with the compound] results in decreased expression of NQO2 protein (PMID 18951874)
- [Hydrogen Peroxide co-treated with the compound] results in increased expression of NSD3 protein (PMID 18951874)
- [Hydrogen Peroxide co-treated with the compound] results in decreased expression of NTAQ1 protein (PMID 18951874)
- [Hydrogen Peroxide co-treated with the compound] results in increased expression of NUP50 protein (PMID 18951874)
- [Hydrogen Peroxide co-treated with the compound] results in increased expression of OCIAD1 protein (PMID 18951874)
- [Hydrogen Peroxide co-treated with the compound] results in decreased expression of OTP protein (PMID 18951874)
- [Hydrogen Peroxide co-treated with the compound] results in increased expression of OTP protein (PMID 18951874)
- [Hydrogen Peroxide co-treated with the compound] results in increased expression of PAN3 protein (PMID 18951874)
- [Colforsin co-treated with the compound] inhibits the reaction [Etoposide results in increased cleavage of PARP1 protein] (PMID 9454737)
- [Hydrogen Peroxide co-treated with the compound] results in increased expression of PB1 protein (PMID 18951874)
- [Hydrogen Peroxide co-treated with the compound] results in increased expression of PCP4L1 protein (PMID 18951874)
- [Hydrogen Peroxide co-treated with the compound] results in increased expression of PDSS2 protein (PMID 18951874)
- [Hydrogen Peroxide co-treated with the compound] results in decreased expression of PEX7 protein (PMID 18951874)
- [Hydrogen Peroxide co-treated with the compound] results in increased expression of PIAS1 protein (PMID 18951874)
- [Hydrogen Peroxide co-treated with the compound] results in increased expression of PIAS2 protein (PMID 18951874)
- [Hydrogen Peroxide co-treated with the compound] results in increased expression of PICALM protein (PMID 18951874)
- [Hydrogen Peroxide co-treated with the compound] results in increased expression of PIGC protein (PMID 18951874)
- [Hydrogen Peroxide co-treated with the compound] results in increased expression of PITPNB protein (PMID 18951874)
- [Hydrogen Peroxide co-treated with the compound] results in decreased expression of PLEKHA1 protein (PMID 18951874)
- [Hydrogen Peroxide co-treated with the compound] results in increased expression of POLR1B protein (PMID 18951874)
- [Hydrogen Peroxide co-treated with the compound] results in decreased expression of POLR2F protein (PMID 18951874)
- [Hydrogen Peroxide co-treated with the compound] results in decreased expression of POLR3H protein (PMID 18951874)
- [Hydrogen Peroxide co-treated with the compound] results in decreased expression of POLR3K protein (PMID 18951874)
- [Hydrogen Peroxide co-treated with the compound] results in decreased expression of PPARA protein (PMID 18951874)
- [Hydrogen Peroxide co-treated with the compound] results in decreased expression of PPP4R3B protein (PMID 18951874)
- [Hydrogen Peroxide co-treated with the compound] results in increased expression of PRIM2 protein (PMID 18951874)
- [Hydrogen Peroxide co-treated with the compound] results in decreased expression of PRKACA protein (PMID 18951874)
- [Hydrogen Peroxide co-treated with the compound] results in increased expression of PRKRA protein (PMID 18951874)
- [Hydrogen Peroxide co-treated with the compound] results in decreased expression of PRLR protein (PMID 18951874)
- [Hydrogen Peroxide co-treated with the compound] results in increased expression of PRPF38B protein (PMID 18951874)
- [Hydrogen Peroxide co-treated with the compound] results in decreased expression of PYCR2 protein (PMID 18951874)
- [Hydrogen Peroxide co-treated with the compound] results in increased expression of RAB21 protein (PMID 18951874)
- [Colforsin co-treated with the compound] inhibits the reaction [Etoposide results in decreased phosphorylation of RB1 protein] (PMID 9454737)
- [Hydrogen Peroxide co-treated with the compound] results in increased expression of RB1 protein (PMID 18951874)
- [Hydrogen Peroxide co-treated with the compound] results in decreased expression of RBM8A protein (PMID 18951874)
- [Hydrogen Peroxide co-treated with the compound] results in increased expression of RC3H1 protein (PMID 18951874)
- [Hydrogen Peroxide co-treated with the compound] results in decreased expression of RCC1L protein (PMID 18951874)
- [Hydrogen Peroxide co-treated with the compound] results in decreased expression of RECK protein (PMID 18951874)
- the compound inhibits the reaction [TNF protein results in increased expression of RELA protein] (PMID 11770011)
- [Hydrogen Peroxide co-treated with the compound] results in decreased expression of RFK protein (PMID 18951874)
- [Hydrogen Peroxide co-treated with the compound] results in decreased expression of RFTN1 protein (PMID 18951874)
- [Hydrogen Peroxide co-treated with the compound] results in increased expression of RFX7 protein (PMID 18951874)
- [Hydrogen Peroxide co-treated with the compound] results in increased expression of RHNO1 protein (PMID 18951874)
- [Hydrogen Peroxide co-treated with the compound] results in decreased expression of RHOT2 protein (PMID 18951874)
- [Hydrogen Peroxide co-treated with the compound] results in decreased expression of RIPK3 protein (PMID 18951874)
- [Hydrogen Peroxide co-treated with the compound] results in increased expression of RMND5A protein (PMID 18951874)
- [Hydrogen Peroxide co-treated with the compound] results in increased expression of RNASET2 protein (PMID 18951874)
- [Hydrogen Peroxide co-treated with the compound] results in decreased expression of SCO2 protein (PMID 18951874)
- [Hydrogen Peroxide co-treated with the compound] results in increased expression of SECISBP2 protein (PMID 18951874)
- Isoproterenol promotes the reaction [the compound inhibits the reaction [Platelet Activating Factor results in increased secretion of SELL protein]] (PMID 9762784)
- the compound inhibits the reaction [Platelet Activating Factor results in increased secretion of SELL protein] (PMID 9762784)
- SERPINA1 gene affects the susceptibility to the compound (PMID 17943569)
- [Hydrogen Peroxide co-treated with the compound] results in increased expression of SFTPB protein (PMID 18951874)
- [Hydrogen Peroxide co-treated with the compound] results in decreased expression of SH2D2A protein (PMID 18951874)
- [Hydrogen Peroxide co-treated with the compound] results in increased expression of SH3RF1 protein (PMID 18951874)
- [Hydrogen Peroxide co-treated with the compound] results in increased expression of SHPRH protein (PMID 18951874)
- [Hydrogen Peroxide co-treated with the compound] results in decreased expression of SIRT2 protein (PMID 18951874)
- [Hydrogen Peroxide co-treated with the compound] results in increased expression of SLC12A8 protein (PMID 18951874)
- [Hydrogen Peroxide co-treated with the compound] results in decreased expression of SLC12A9 protein (PMID 18951874)
- the compound inhibits the reaction [SLC16A1 protein results in increased uptake of Butyrates] (PMID 19023563)
- [Hydrogen Peroxide co-treated with the compound] results in increased expression of SLC25A24 protein (PMID 18951874)
- [Hydrogen Peroxide co-treated with the compound] results in decreased expression of SLC75A1 protein (PMID 18951874)
- [Hydrogen Peroxide co-treated with the compound] results in increased expression of SLMAP protein (PMID 18951874)
- [Hydrogen Peroxide co-treated with the compound] results in increased expression of SMAD2 protein (PMID 18951874)
- [Hydrogen Peroxide co-treated with the compound] results in increased expression of SMAD5 protein (PMID 18951874)
- [Hydrogen Peroxide co-treated with the compound] results in decreased expression of SMIM7 protein (PMID 18951874)
- [Hydrogen Peroxide co-treated with the compound] results in increased expression of SNAP23 protein (PMID 18951874)
- [Hydrogen Peroxide co-treated with the compound] results in increased expression of SNX13 protein (PMID 18951874)
- [Hydrogen Peroxide co-treated with the compound] results in increased expression of SRSF3 protein (PMID 18951874)
- [Hydrogen Peroxide co-treated with the compound] results in decreased expression of ST3GAL3 protein (PMID 18951874)
- [Hydrogen Peroxide co-treated with the compound] results in increased expression of STAM2 protein (PMID 18951874)
- [Hydrogen Peroxide co-treated with the compound] results in increased expression of STK24 protein (PMID 18951874)
- [Hydrogen Peroxide co-treated with the compound] results in increased expression of STK35 protein (PMID 18951874)
- [Hydrogen Peroxide co-treated with the compound] results in increased expression of SUZ12P1 protein (PMID 18951874)
- the compound inhibits the reaction [TAC1 protein results in increased secretion of Histamine] (PMID 1707400)
- [Hydrogen Peroxide co-treated with the compound] results in decreased expression of TARS2 protein (PMID 18951874)
- [Hydrogen Peroxide co-treated with the compound] results in increased expression of TAS2R14 protein (PMID 18951874)
- [Hydrogen Peroxide co-treated with the compound] results in increased expression of TBXAS1 protein (PMID 18951874)
- [Hydrogen Peroxide co-treated with the compound] results in decreased expression of TCF3 protein (PMID 18951874)
- [Hydrogen Peroxide co-treated with the compound] results in increased expression of TEFM protein (PMID 18951874)
- [Hydrogen Peroxide co-treated with the compound] results in increased expression of TMC5 protein (PMID 18951874)
- [Hydrogen Peroxide co-treated with the compound] results in increased expression of TMED4 protein (PMID 18951874)
- [Hydrogen Peroxide co-treated with the compound] results in increased expression of TMEM106B protein (PMID 18951874)
- [Hydrogen Peroxide co-treated with the compound] results in decreased expression of TMEM243 protein (PMID 18951874)
- [Hydrogen Peroxide co-treated with the compound] results in decreased expression of TMEM260 protein (PMID 18951874)
- [Hydrogen Peroxide co-treated with the compound] results in decreased expression of TMEM80 protein (PMID 18951874)
- [Hydrogen Peroxide co-treated with the compound] results in increased expression of TMEM87B protein (PMID 18951874)
- [Albuterol co-treated with the compound] inhibits the reaction [Lipopolysaccharides results in increased expression of TNF mRNA] (PMID 20388727)
- Albuterol promotes the reaction [the compound inhibits the reaction [Lipopolysaccharides results in increased secretion of TNF protein]] (PMID 20388727)
- the compound inhibits the reaction [Lipopolysaccharides results in increased expression of TNF mRNA] (PMID 20388727, 8162974)
- the compound inhibits the reaction [Lipopolysaccharides results in increased secretion of TNF protein] (PMID 8162974)
- [Hydrogen Peroxide co-treated with the compound] results in increased expression of TNFAIP8 protein (PMID 18951874)
- [the compound co-treated with Chlorambucil] results in increased expression of TP53 (PMID 8822937)
- [Hydrogen Peroxide co-treated with the compound] results in increased expression of TPP2 protein (PMID 18951874)
- [Hydrogen Peroxide co-treated with the compound] results in increased expression of TRIM4 protein (PMID 18951874)
- [Hydrogen Peroxide co-treated with the compound] results in increased expression of TRMT10A protein (PMID 18951874)
- [Hydrogen Peroxide co-treated with the compound] results in decreased expression of TRMT61A protein (PMID 18951874)
- [Hydrogen Peroxide co-treated with the compound] results in increased expression of TRPM7 protein (PMID 18951874)
- [Hydrogen Peroxide co-treated with the compound] results in increased expression of TTC3 protein (PMID 18951874)
- [Hydrogen Peroxide co-treated with the compound] results in increased expression of TTN protein (PMID 18951874)
- [Hydrogen Peroxide co-treated with the compound] results in decreased expression of TUBA1B protein (PMID 18951874)
- [Hydrogen Peroxide co-treated with the compound] results in increased expression of TUBD1 protein (PMID 18951874)
- [Hydrogen Peroxide co-treated with the compound] results in increased expression of UBFD1 protein (PMID 18951874)
- [Hydrogen Peroxide co-treated with the compound] results in increased expression of UBR3 protein (PMID 18951874)
- [Hydrogen Peroxide co-treated with the compound] results in decreased expression of UBTF protein (PMID 18951874)
- [Hydrogen Peroxide co-treated with the compound] results in increased expression of UFM1 protein (PMID 18951874)
- [Hydrogen Peroxide co-treated with the compound] results in decreased expression of UVRAG protein (PMID 18951874)
- [Hydrogen Peroxide co-treated with the compound] results in increased expression of VPS26A protein (PMID 18951874)
- [Hydrogen Peroxide co-treated with the compound] results in decreased expression of VPS35L protein (PMID 18951874)
- [Hydrogen Peroxide co-treated with the compound] results in decreased expression of VSX1 protein (PMID 18951874)
- [Hydrogen Peroxide co-treated with the compound] results in increased expression of WDR20 protein (PMID 18951874)
- [Hydrogen Peroxide co-treated with the compound] results in increased expression of WHAMMP3 protein (PMID 18951874)
- [Hydrogen Peroxide co-treated with the compound] results in increased expression of WTAP protein (PMID 18951874)
- [Hydrogen Peroxide co-treated with the compound] results in decreased expression of WWOX protein (PMID 18951874)
- [Hydrogen Peroxide co-treated with the compound] results in increased expression of WWOX protein (PMID 18951874)
- [Hydrogen Peroxide co-treated with the compound] results in increased expression of XYLB protein (PMID 18951874)
- [Hydrogen Peroxide co-treated with the compound] results in decreased expression of YIPF4 protein (PMID 18951874)
- [Hydrogen Peroxide co-treated with the compound] results in decreased expression of YJU2B protein (PMID 18951874)
- [Hydrogen Peroxide co-treated with the compound] results in increased expression of ZBTB18 protein (PMID 18951874)
- [Hydrogen Peroxide co-treated with the compound] results in decreased expression of ZBTB25 protein (PMID 18951874)
- [Hydrogen Peroxide co-treated with the compound] results in decreased expression of ZBTB45 protein (PMID 18951874)
- [Hydrogen Peroxide co-treated with the compound] results in decreased expression of ZCCHC10 protein (PMID 18951874)
- [Hydrogen Peroxide co-treated with the compound] results in increased expression of ZFAND3 protein (PMID 18951874)
- [Hydrogen Peroxide co-treated with the compound] results in decreased expression of ZFPL1 protein (PMID 18951874)
- [Hydrogen Peroxide co-treated with the compound] results in decreased expression of ZNF24 protein (PMID 18951874)
- [Hydrogen Peroxide co-treated with the compound] results in decreased expression of ZNF26 protein (PMID 18951874)
- [Hydrogen Peroxide co-treated with the compound] results in decreased expression of ZNF354A protein (PMID 18951874)
- [Hydrogen Peroxide co-treated with the compound] results in increased expression of ZNF510 protein (PMID 18951874)
- [Hydrogen Peroxide co-treated with the compound] results in decreased expression of ZNF542P protein (PMID 18951874)
- [Hydrogen Peroxide co-treated with the compound] results in decreased expression of ZNF700 protein (PMID 18951874)
- [Hydrogen Peroxide co-treated with the compound] results in increased expression of ZXDC protein (PMID 18951874)

Effects on cell and tissue processes:
- the compound results in increased apoptotic DNA fragmentation, in Eosinophils (PMID 14634331)
- Chlorambucil promotes the reaction [the compound results in increased apoptotic process], in B-Lymphocytes (PMID 8822937)
- [Colforsin co-treated with the compound] affects the reaction [Butyric Acid results in increased apoptotic process], in U937 Cells (PMID 9344607)
- [Colforsin co-treated with the compound] inhibits the reaction [Cadmium Chloride results in increased apoptotic process], in U937 Cells (PMID 9344607, 9454737)
- [Colforsin co-treated with the compound] inhibits the reaction [Camptothecin results in increased apoptotic process], in U937 Cells (PMID 9454737)
- [Colforsin co-treated with the compound] inhibits the reaction [Etoposide results in increased apoptotic process], in U937 Cells (PMID 9454737)
- IL4 protein inhibits the reaction [the compound results in increased apoptotic process], in B-Lymphocytes (PMID 8822937)
- the compound promotes the reaction [Chlorambucil results in increased apoptotic process], in B-Lymphocytes (PMID 15370247, 8822937)
- the compound promotes the reaction [Cisplatin results in increased apoptotic process], in Lung, Cell Line, Tumor (PMID 15313391, 15645133)
- the compound promotes the reaction [Cisplatin results in increased apoptotic process], in Granulosa Cells, Cell Line, Transformed (PMID 15313391)
- the compound promotes the reaction [Cisplatin results in increased apoptotic process], in Prostate, Cell Line, Tumor (PMID 15313391)
- the compound promotes the reaction [Cisplatin results in increased apoptotic process], in Ovary, Cell Line, Tumor (PMID 15313391)
- the compound promotes the reaction [Gemcitabine results in increased apoptotic process], in Lung, Cell Line, Tumor (PMID 15313391, 15645133)
- the compound promotes the reaction [Gemcitabine results in increased apoptotic process], in Granulosa Cells, Cell Line, Transformed (PMID 15313391)
- the compound promotes the reaction [Gemcitabine results in increased apoptotic process], in Prostate, Cell Line, Tumor (PMID 15313391)
- the compound promotes the reaction [Gemcitabine results in increased apoptotic process], in Ovary, Cell Line, Tumor (PMID 15313391)
- the compound results in increased apoptotic process, in Lung, Cell Line, Tumor (PMID 15645133)
- the compound results in increased apoptotic process, in B-Lymphocytes (PMID 15370247, 8822937)
- the compound results in increased apoptotic process, in B-Lymphocytes, Tumor Cells, Cultured (PMID 8556412)
- the compound results in increased apoptotic process, in Granulocytes (PMID 9312165)
- the compound results in increased apoptotic process, in Neutrophils (PMID 10770286)
- the compound results in increased apoptotic process, in Lymphocytes, Tumor Cells, Cultured (PMID 11128117)
- the compound results in increased apoptotic process, in Eosinophils (PMID 14634331)
- the compound results in increased apoptotic process, in Basophils (PMID 18534089)
- [the compound results in increased susceptibility to Cisplatin] which results in increased apoptotic process, in Granulosa Cells, Cell Line, Transformed (PMID 10891529)
- the compound promotes the reaction [Terbutaline results in increased cardiac muscle contraction], in Heart (PMID 6510459)
- the compound results in increased cell death, in Ovary, Cell Line, Tumor (PMID 15313391)
- the compound results in increased cell death, in Prostate, Cell Line, Tumor (PMID 15313391)
- the compound results in increased cell death, in Lung, Cell Line, Tumor (PMID 15313391)
- the compound results in increased cell death, in Granulosa Cells, Cell Line, Transformed (PMID 15313391)
- the compound inhibits the reaction [4-(N-methyl-N-nitrosamino)-1-(3-pyridyl)-1-butanone results in increased cell population proliferation], in Lung, Cell Line, Tumor (PMID 17459420)
- the compound results in decreased cell population proliferation, in Skin, Epithelial Cells, Cells, Cultured (PMID 7271315)
- the compound inhibits the reaction [Antigens results in increased histamine secretion mediated by immunoglobulin], in Nose (PMID 2417477, 2431021)
- the compound inhibits the reaction [TAC1 protein results in increased histamine secretion mediated by immunoglobulin], in Basophils (PMID 1707400)
- the compound inhibits the reaction [TAC1 protein results in increased histamine secretion mediated by immunoglobulin], in Skin (PMID 1707400)
- the compound inhibits the reaction [TAC1 protein results in increased histamine secretion mediated by immunoglobulin], in Lung (PMID 1707400)
- the compound results in decreased histamine secretion mediated by immunoglobulin, in Intestines, Mast Cells (PMID 2448357)
- the compound results in decreased histamine secretion mediated by immunoglobulin, in Lung, Mast Cells (PMID 2448357)
- [Colforsin co-treated with the compound] inhibits the reaction [Etoposide results in increased intracellular pH reduction], in U937 Cells (PMID 9454737)
- the compound inhibits the reaction [CXCL8 protein results in increased leukocyte chemotaxis], in Neutrophils (PMID 12016098)
- the compound inhibits the reaction [N-Formylmethionine Leucyl-Phenylalanine results in increased leukocyte chemotaxis], in Neutrophils (PMID 12016098)
- the compound results in decreased leukocyte chemotaxis, in Neutrophils (PMID 10947063, 1659436)
- the compound results in decreased leukocyte chemotaxis, in Leukocytes, Mononuclear (PMID 1659436)
- the compound results in decreased leukocyte chemotaxis, in Eosinophils (PMID 10947063, 11408767)
- Halothane inhibits the reaction [the compound results in increased lipid catabolic process], in Adipose Tissue (PMID 184721)
- the compound results in increased lipid catabolic process, in Adipose Tissue (PMID 1019147, 184721, 7155675)
- the compound results in increased lipid catabolic process, in Adipocytes, Cells, Cultured (PMID 7155675)
- the compound results in decreased lymphocyte activation, in Bronchi, T-Lymphocytes (PMID 8730004)
- the compound results in decreased membrane lipid catabolic process, in Plasma (PMID 10921764)
- the compound inhibits the reaction [Zinostatin results in decreased mitotic cell cycle], in HeLa Cells (PMID 6449284)
- Isoproterenol promotes the reaction [the compound inhibits the reaction [Platelet Activating Factor results in increased neutrophil activation]], in Neutrophils (PMID 9762784)
- the compound inhibits the reaction [Platelet Activating Factor results in increased neutrophil activation], in Neutrophils (PMID 9762784)
- the compound results in decreased positive regulation of ATP biosynthetic process, in Hepatocytes, Cell Line, Tumor (PMID 26921665)
- [the compound co-treated with Terbutaline] results in increased regulation of blood pressure, in Cardiovascular System (PMID 6510459)
- the compound results in increased regulation of blood pressure, in Cardiovascular System (PMID 6510459)
- [Albuterol co-treated with the compound] results in increased regulation of heart rate, in Heart (PMID 2438095)
- the compound affects the reaction [Isoproterenol results in increased regulation of heart rate], in Heart (PMID 7743391)
- the compound inhibits the reaction [Adenosine results in increased regulation of heart rate], in Heart (PMID 3425350)
- the compound promotes the reaction [Isoproterenol results in increased regulation of heart rate], in Heart (PMID 8382824)
- the compound results in increased regulation of heart rate, in Heart (PMID 1874263, 3956056, 6313028)
- the compound results in decreased regulation of mitochondrial membrane potential, in Basophils (PMID 18534089)
- the compound inhibits the reaction [Phenylephrine results in increased vasoconstriction], in Hand, Veins (PMID 8626879)
- the compound inhibits the reaction [Adenosine results in increased vasodilation], in Cardiovascular System (PMID 2225701)
- the compound inhibits the reaction [Dipyridamole results in increased vasodilation], in Forearm, Blood Vessels (PMID 15001965)
- the compound results in increased vasodilation, in Hand, Veins (PMID 8626879)

Compound: Theophylline (MeSH D013806)
